Development of a transcription factor-based biosensor strain for reporting Alpha-terpineol production via the alcohol-dependent hemiterpene pathway in Escherichia coli
Development of a transcription factor-based biosensor strain for reporting α-terpineol production via the alcohol-dependent hemiterpene pathway in Escherichia coli. Catherine A. Odhiambo, et al. RSC Chem Biol. 2026 Feb 18;7(4). PMC12947842, F1

Engineered biosynthesis of monoterpenes. (A) Biosynthesis of 1via α-terpineol synthase, showing hydroxylation via water capture from the terpinyl cation. (B) Overview of terpene biosynthesis via allylic-stabilized diphosphates accessed in situ via the artificial pathway. (C) This study: alcohol-dependent hemiterpene pathway for 1 production and detection via a transcription-factor-based biosensor
